Pathway figure: Mitophagy in ferroptosis
Paper: International consensus guidelines for the definition, detection, and interpretation of autophagy-dependent ferroptosis. Xin Chen, et al. Autophagy. 2024 Mar 5;20(6). PMC11210914, F5
Possible Homo sapiens genes, matched automatically to the figure's text: PINK1, FUNDC1, FTMT, DNM1L

Caption: Mitophagy in ferroptosis. Mitophagy is a selective process that involves the autophagic clearance of damaged or dysfunctional mitochondria. The PINK1-PRKN pathway is a well-studied regulatory pathway for mitophagy. In this pathway, PINK1 recruits PRKN, which facilitates the degradation of mitochondria through mitophagy receptors such as FUNDC1. Mitochondrial fission induced by DNM1L/Drp1 can promote mitophagy-dependent ferroptosis. Additionally, the mitochondrial protein FTMT inhibits ROS production and ferroptosis
